Pathway: glycogen biosynthesis
Organism: Rhodopseudomonas palustris (strain BisA53)

Class: Glycan biosynthesis

Member: Glycogen synthase, gene glgA (RPE_0800), UniProt Q07TH8, EC 2.4.1.21
  [(1->4)-alpha-D-glucosyl](n) + ADP-alpha-D-glucose = [(1->4)-alpha-D-glucosyl](n+1) + ADP + H(+) [RHEA:18189]
  Evidence for the pathway: by sequence model
Member: 1,4-alpha-glucan branching enzyme GlgB, gene glgB (RPE_3718), UniProt Q07K87, EC 2.4.1.18
  Transfers a segment of a (1->4)-alpha-D-glucan chain to a primary hydroxy group in a similar glucan chain.
  Function: Catalyzes the formation of the alpha-1,6-glucosidic linkages in glycogen by scission of a 1,4-alpha-linked oligosaccharide from growing alpha-1,4-glucan chains and the subsequent attachment of the oligosaccharide to the alpha-1,6 position.
  Evidence for the pathway: by sequence model
Member: Glucose-1-phosphate adenylyltransferase, gene glgC (RPE_0801), UniProt Q07TH7, EC 2.7.7.27
  alpha-D-glucose 1-phosphate + ATP + H(+) = ADP-alpha-D-glucose + diphosphate [RHEA:12120]
  Function: Involved in the biosynthesis of ADP-glucose, a building block required for the elongation reactions to produce glycogen. Catalyzes the reaction between ATP and alpha-D-glucose 1-phosphate (G1P) to produce pyrophosphate and ADP-Glc.
  Evidence for the pathway: by sequence model
